Causal activity model. Organism: Saccharomyces cerevisiae S288C.

1. activity of SAE2 [direct assay, mutant phenotype: PMID 18042458]
   is causally upstream of or within DNA catabolic process [direct assay, mutant phenotype: PMID 18042458]

Gene products: SAE2

Model: enabled by SAE2 Scer